MNXR145593: L-methionine:oxidized-thioredoxin S-oxidoreductase

Reaction: L-methionine S-oxide + H(+) + Thioredoxin = trdox + L-methionine + H2O
Mass and charge balanced.
EC numbers: 1.8.4.13 (L-methionine (S)-S-oxide reductase); 1.8.4.14 (L-methionine (R)-S-oxide reductase); 1.8.4.5 (Transferred entry: 1.8.4.13 and 1.8.4.14)

The same reaction in each source database:
- ModelSEED rxn06077 (L-methionine:oxidized-thioredoxin S-oxidoreductase; L-methionine-S-oxide reductase (trdrd); R02025): H2O + L-Methionine + trdox = L-Methionine S-oxide + trdrd
- ModelSEED rxn08918 (L-methionine-S-oxide reductase; METSOXR1): trdrd + L-Methionine Sulfoxide = H2O + L-Methionine + trdox
